Scml1 (MGI:MGI:2684893)
Organism: Mus musculus
Type: Gene Ontology causal activity model

Other statements:
- Scml1 (located in nucleus (part of oocyte; existence starts and ends during pachytene)) [PMID 27165042]
- Scml1 (located in nucleus (part of spermatocyte)) [PMID 27165042]